MNXR199740: reaction in the MetaNetX namespace

Reaction: malonyl-CoA (MNXM1106093) + curacin intermediate-[CurG polyketide synthase] (MNXM1562681) + a holo acp domain within [CurH polyketide synthase] (MNXM1562830) + 3 H(+) (MNXM1) + 2 NADPH (MNXM738702) = CO2 (MNXM13) + curacin intermediate-[CurH polyketide synthase] (MNXM1562682) + a holo acp domain within [CurG polyketide synthase] (MNXM1562829) + 2 NADP(+) (MNXM5) + CoA (MNXM727276) + 2 H2O (WATER)
Mass and charge balanced.
Compounds:
- malonyl-CoA (MNXM1106093; chebi:57384), C24H33N7O19P3S, charge -5, SMILES CC(C)(COP(=O)([O-])OP(=O)([O-])OC[C@H]1O[C@@H](N2C=NC3=C2N=CN=C3N)[C@H](O)[C@@H]1OP(=O)([O-])[O-])[C@@H](O)C(=O)NCCC(=O)NCCSC(=O)CC(=O)[O-]
- curacin intermediate-[CurG polyketide synthase] (MNXM1562681; metacycM:Acyl-CurG), C24H38N4O10PS2*2, charge -1, SMILES [*]N[C@@H](COP(=O)([O-])OCC(C)(C)[C@@H](O)C(=O)NCCC(=O)NCCSC(=O)C[C@H](O)[C@@H]1CSC([C@@H]2C[C@@H]2C)=N1)C([*])=O
- a holo acp domain within [CurH polyketide synthase] (MNXM1562830; metacycM:CurH-ACP-Domain), C14H25N3O8PS*2, charge -1, SMILES [*]N[C@@H](COP(=O)([O-])OCC(C)(C)[C@@H](O)C(=O)NCCC(=O)NCCS)C([*])=O
- H(+) (MNXM1; mnx:PROTON), H, charge 1, SMILES [H+]
- NADPH (MNXM738702; chebi:57783), C21H26N7O17P3, charge -4, SMILES NC(=O)C1=CN([C@@H]2O[C@H](COP(=O)([O-])OP(=O)([O-])OC[C@H]3O[C@@H](N4C=NC5=C4N=CN=C5N)[C@H](OP(=O)([O-])[O-])[C@@H]3O)[C@@H](O)[C@H]2O)C=CC1
- CO2 (MNXM13; chebi:16526), CO2, charge 0, SMILES O=C=O
- curacin intermediate-[CurH polyketide synthase] (MNXM1562682; metacycM:Acyl-CurH), C26H40N4O9PS2*2, charge -1, SMILES [*]N[C@@H](COP(=O)([O-])OCC(C)(C)[C@@H](O)C(=O)NCCC(=O)NCCSC(=O)CC/C=C\[C@@H]1CSC([C@@H]2C[C@@H]2C)=N1)C([*])=O
- a holo acp domain within [CurG polyketide synthase] (MNXM1562829; metacycM:CurG-ACP-Domain), C14H25N3O8PS*2, charge -1, SMILES [*]N[C@@H](COP(=O)([O-])OCC(C)(C)[C@@H](O)C(=O)NCCC(=O)NCCS)C([*])=O
- NADP(+) (MNXM5; chebi:58349), C21H25N7O17P3, charge -3, SMILES NC(=O)C1=CC=C[N+]([C@@H]2O[C@H](COP(=O)([O-])OP(=O)([O-])OC[C@H]3O[C@@H](N4C=NC5=C4N=CN=C5N)[C@H](OP(=O)([O-])[O-])[C@@H]3O)[C@@H](O)[C@H]2O)=C1
- CoA (MNXM727276; chebi:57287), C21H32N7O16P3S, charge -4, SMILES CC(C)(COP(=O)([O-])OP(=O)([O-])OC[C@H]1O[C@@H](N2C=NC3=C2N=CN=C3N)[C@H](O)[C@@H]1OP(=O)([O-])[O-])[C@@H](O)C(=O)NCCC(=O)NCCS
- H2O (WATER; mnx:WATER), H2O, charge 0, SMILES [H]O[H]

The same reaction in each source database:
- MetaCyc RXN-23048: curacin intermediate-[CurG polyketide synthase] + a holo acp domain within [CurH polyketide synthase] + malonyl-CoA + 2 NADPH + 3 H+ => curacin intermediate-[CurH polyketide synthase] + a holo acp domain within [CurG polyketide synthase] + CO2 + coenzyme A + 2 H2O + 2 NADP+
